MNXR193451: plant 4,4-dimethylsterol C-4alpha-methyl-monooxygenase

Reaction: 4alpha-carboxy-4beta,14alpha-dimethyl-9beta,19-cyclo-5alpha-cholest-24-en-3beta-ol + 6 an oxidized b-type cytochrome + 4 H2O = cycloartenol + 6 a reduced b-type cytochrome + 3 O2
Not balanced or not checked.
Compounds:
- 4alpha-carboxy-4beta,14alpha-dimethyl-9beta,19-cyclo-5alpha-cholest-24-en-3beta-ol (MNXM10244; chebi:142846), C30H47O3, charge -1, SMILES CC(C)=CCC[C@@H](C)[C@H]1CC[C@@]2(C)[C@@H]3CC[C@H]4[C@](C)(C(=O)[O-])[C@@H](O)CC[C@@]45C[C@@]35CC[C@]12C
- an oxidized b-type cytochrome (MNXM726594; metacycM:Cytochromes-B-Oxidized), C34H30FeN4O4*, charge -1, SMILES [*][Fe-]123N4C5=CC6=[N+]1C(=CC1=C(C=C)C(C)=C(C=C7C(C)=C(CCC(=O)[O-])C(=[N+]72)C=C4C(CCC(=O)[O-])=C5C)N13)C(C)=C6C=C
- H2O (WATER; mnx:WATER), H2O, charge 0, SMILES [H]O[H]
- cycloartenol (MNXM1364405; chebi:17030), C30H50O, charge 0, SMILES CC(C)=CCC[C@@H](C)[C@H]1CC[C@@]2(C)[C@@H]3CC[C@H]4C(C)(C)[C@@H](O)CC[C@@]45C[C@@]35CC[C@]12C
- a reduced b-type cytochrome (MNXM726611; metacycM:Cytochromes-B-Reduced), C34H30FeN4O4*, charge -2, SMILES [*][Fe-2]123N4C5=CC6=[N+]1C(=CC1=C(C=C)C(C)=C(C=C7C(C)=C(CCC(=O)[O-])C(=[N+]72)C=C4C(CCC(=O)[O-])=C5C)N13)C(C)=C6C=C
- O2 (MNXM735438; chebi:15379), O2, charge 0, SMILES O=O
EC numbers: 1.14.18.10 (plant 4,4-dimethylsterol C-4alpha-methyl-monooxygenase)

The same reaction in each source database:
- MetaCyc RXN-21829: cycloartenol + 6 a ferrocytochrome b5 + 3 dioxygen + 5 H+ => (3beta,9beta)-4alpha-demethyl-4alpha-carboxy-9,19-cyclolanost-24-en-3-ol + 6 a ferricytochrome b5 + 4 H2O
